Pathway figure: This figure presents a visual summary of most important metabolic pathways, which distinguish adenocarcinoma patients (A), squamous cell carcinoma patients (B-D) and small cell lung cancer patients (E)
Paper: Real-time breath metabolomics as catalyst for personalized lung cancer diagnostics: prospective matched case-control trial (LUCAbreath). Felix Schmidt, et al. Transl Lung Cancer Res. 2026 Mar 18;15(3). PMC13071693, F4
Candidate Homo sapiens genes, from OCR of the figure and alias matching: FAS

Caption: This figure presents a visual summary of most important metabolic pathways, which distinguish adenocarcinoma patients (A), squamous cell carcinoma patients (B-D) and small cell lung cancer patients (E). Those pathways were highlighted via Mummichog metabolic functional enrichment analysis due to the most hits in the respective group comparison. Database exact mass assignment (Schymanski evidence level (4 & 5) lead to the assignment of putative compounds which showed a P value <0.05 in their group comparison. Among them various fatty acids, hydroxyproline, L/D-proline, L-glutamate 5-semialdehyde, succinate, succinate semialdehyde, glyoxylate and alanine. Compounds like pyruvate and lactate (Warburg effect) were also detected but showed no significant differences in exhaled breath between groups. The following metabolic mechanisms are presented: TCA, tricarboxylic acid cycle; A, de-novo fatty acid biosynthesis; B, glycin, serine, alanin, threonin metabolism; C, alanin and aspartat metabolism; D, glyoxylate & dicarboxylate metabolism; E, arginine and proline metabolism
